# Cobalamin regulon

Organism: Corynebacterium diphtheriae NCTC 13129
Source: RegPrecise 3
Regulator type: RNA regulatory element
Size: 3 genes in 1 operons
Method: comparative genomics reconstruction; positions are relative to the first gene's start codon

Regulated operons:
- btuC-btuD-btuF. Element: GTGTTACACATTGAT... at -252 (score 84.3). Genes: btuC (DIP1084): Vitamin B12 ABC transporter, permease component BtuC; btuD (DIP1085): Vitamin B12 ABC transporter, ATPase component BtuD / Adenosylcobinamide amidohydrolase (EC 3.5.1.90); btuF (DIP1086): Vitamin B12 ABC transporter, B12-binding component BtuF.

Biological process: Cobalamin biosynthesis
Effector: Adenosylcobalamin
Regulator family: RF00174
Regulog: Cobalamin - Corynebacteriaceae
